Equation: tRNA(Ser) + L-serine + ATP = L-seryl-tRNA(Ser) + AMP + diphosphate + H(+)
Left side:
- tRNA(Ser): GENERIC:9669; reactive part AMP 3'-end residue (CHEBI:78442)
- L-serine [L-serine zwitterion]: CHEBI:33384; formula C3H7NO3, charge 0; SMILES [NH3+][C@@H](CO)C(=O)[O-]
- ATP [ATP(4−)]: CHEBI:30616; formula C10H12N5O13P3, charge -4; SMILES Nc1ncnc2c1ncn2[C@@H]1O[C@H](COP(=O)([O-])OP(=O)([O-])OP(=O)([O-])[O-])[C@@H](O)[C@H]1O
Right side:
- L-seryl-tRNA(Ser): GENERIC:9703; reactive part 3'-(L-seryl)adenylyl group (CHEBI:78533)
- AMP [adenosine 5'-monophosphate(2−)]: CHEBI:456215; formula C10H12N5O7P, charge -2; SMILES Nc1ncnc2c1ncn2[C@@H]1O[C@H](COP(=O)([O-])[O-])[C@@H](O)[C@H]1O
- diphosphate [diphosphate(3−)]: CHEBI:33019; formula HO7P2, charge -3; SMILES O=P([O-])([O-])OP(=O)([O-])O
- H(+) [hydron]: CHEBI:15378; formula H, charge 1; SMILES [H+]
Reaction SMILES (left to right): *P(=O)([O-])OC[C@H]1O[C@@H](N2C=NC3=C(N)N=CN=C32)[C@H](O)[C@@H]1O.[NH3+][C@@H](CO)C(=O)[O-].NC1=NC=NC2=C1N=CN2[C@@H]1O[C@H](COP(=O)([O-])OP(=O)([O-])OP(=O)([O-])[O-])[C@@H](O)[C@H]1O>>*P(=O)([O-])OC[C@H]1O[C@@H](N2C=NC3=C2N=CN=C3N)[C@H](O)[C@@H]1OC(=O)[C@@H](N)CO.NC1=NC=NC2=C1N=CN2[C@@H]1O[C@H](COP(=O)([O-])[O-])[C@@H](O)[C@H]1O.O=P([O-])([O-])OP(=O)([O-])O.[H+]
Status: approved, chemically balanced.

- Escherichia coli O6:K15:H31 (strain 536 / UPEC): serS (Q0TJF7; by sequence model)
- Escherichia coli O7:K1 (strain IAI39 / ExPEC): serS (B7NM82; by sequence model)
- Escherichia coli O8 (strain IAI1): serS (B7M821; by sequence model)
- Escherichia coli O81 (strain ED1a): serS (B7MRV6; by sequence model)
- Escherichia coli O9:H4 (strain HS): serS (A7ZYJ7; by sequence model)
- Escherichia fergusonii (strain ATCC 35469 / DSM 13698 / CCUG 18766 / IAM 14443 / JCM 21226 / LMG 7866 / NBRC 102419 / NCTC 12128 / CDC 0568-73): serS (B7LN61; by sequence model)
- Exiguobacterium artemiae (strain DSM 17290 / CCUG 55495 / CIP 109462 / JCM 13490 / 255-15) (Exiguobacterium sibiricum): serS (B1YGC4; by sequence model)
- Exiguobacterium sp. (strain ATCC BAA-1283 / AT1b): serS (C4KZX8; by sequence model)
- Fervidobacterium nodosum (strain ATCC 35602 / DSM 5306 / Rt17-B1): serS (A7HN78; by sequence model)
- Finegoldia magna (strain ATCC 29328 / DSM 20472 / WAL 2508) (Peptostreptococcus magnus): serS (B0RZY8; by sequence model)
- Francisella philomiragia subsp. philomiragia (strain ATCC 25017 / CCUG 19701 / FSC 153 / O#319-036): serS (B0TYM9; by sequence model)
- Francisella tularensis subsp. holarctica (strain FTNF002-00 / FTA): serS (A7NDJ8; by sequence model)
- Francisella tularensis subsp. holarctica (strain LVS): serS (Q2A2B0; by sequence model)
- Francisella tularensis subsp. holarctica (strain OSU18): serS (Q0BKX7; by sequence model)
- Francisella tularensis subsp. mediasiatica (strain FSC147): serS (B2SDH2; by sequence model)
- Francisella tularensis subsp. novicida (strain ATCC 15482 / CCUG 33449 / U112): serS (A0Q5M5; by sequence model)
- Francisella tularensis subsp. tularensis (strain FSC 198): serS (Q14GR3; by sequence model)
- Francisella tularensis subsp. tularensis (strain SCHU S4 / Schu 4): serS (Q5NFB0; by sequence model)
- Francisella tularensis subsp. tularensis (strain WY96-3418): serS (A4IZ69; by sequence model)
- Fusobacterium nucleatum subsp. nucleatum (strain ATCC 25586 / DSM 15643 / BCRC 10681 / CIP 101130 / JCM 8532 / KCTC 2640 / LMG 13131 / VPI 4355): serS (Q8RH11; by sequence model)
- Gemmatimonas aurantiaca (strain DSM 14586 / JCM 11422 / NBRC 100505 / T-27): serS (C1A8M5; by sequence model)
- Geobacillus kaustophilus (strain HTA426): serS (Q5L3Y0; by sequence model)
- Geobacillus sp. (strain WCH70): serS (C5D340; by sequence model)
- Geobacillus thermodenitrificans (strain NG80-2): serS (A4IJ96; by sequence model)
- Geobacter metallireducens (strain ATCC 53774 / DSM 7210 / GS-15): serS (Q39PU1; by sequence model)
- Geobacter sp. (strain M21): serS (C6E7Z3; by sequence model)
- Geobacter sulfurreducens (strain ATCC 51573 / DSM 12127 / PCA): serS (Q74H55; by sequence model)
- Geotalea daltonii (strain DSM 22248 / JCM 15807 / FRC-32) (Geobacter daltonii): serS (B9M3Q9; by sequence model)
- Geotalea uraniireducens (strain Rf4) (Geobacter uraniireducens): serS (A5GD47; by sequence model)
- Gillisella ampelina (strain ATCC BAA-846 / DSM 112012 / S4) (Agrobacterium vitis): serS (B9JXD8; by sequence model)
- Glaesserella parasuis serovar 5 (strain SH0165) (Haemophilus parasuis): serS (B8F4Q5; by sequence model)
- Gloeobacter violaceus (strain ATCC 29082 / PCC 7421): serS (Q7NMP9; by sequence model)
- Gloeothece citriformis (strain PCC 7424) (Cyanothece sp. (strain PCC 7424)): serS (B7KCF5; by sequence model)
- Gluconacetobacter diazotrophicus (strain ATCC 49037 / DSM 5601 / CCUG 37298 / CIP 103539 / LMG 7603 / PAl5): serS (A9HLG2; by sequence model)
- Gluconobacter oxydans (strain 621H) (Gluconobacter suboxydans): serS (Q5FQ48; by sequence model)
- Granulibacter bethesdensis (strain ATCC BAA-1260 / CGDNIH1): serS (Q0BSQ2; by sequence model)
- Haemophilus ducreyi (strain 35000HP / ATCC 700724): serS (Q7VM65; by sequence model)
- Haemophilus influenzae (strain 86-028NP): serS (Q4QP70; by sequence model)
- Haemophilus influenzae (strain ATCC 51907 / DSM 11121 / KW20 / Rd): serS (P43833; by sequence model)
- Haemophilus influenzae (strain PittEE): serS (A5UB32; by sequence model)
- Haemophilus influenzae (strain PittGG): serS (A5UFR9; by sequence model)
- Hahella chejuensis (strain KCTC 2396): serS (Q2SJB8; by sequence model)
- Halalkalibacterium halodurans (strain ATCC BAA-125 / DSM 18197 / FERM 7344 / JCM 9153 / C-125) (Bacillus halodurans): serS (Q9KGN4; by sequence model)
- Haloarcula marismortui (strain ATCC 43049 / DSM 3752 / JCM 8966 / VKM B-1809) (Halobacterium marismortui): serS (P54221)
- Halobacterium salinarum (strain ATCC 29341 / DSM 671 / R1): serS (B0R6Z8; by sequence model)
- Halobacterium salinarum (strain ATCC 700922 / JCM 11081 / NRC-1) (Halobacterium halobium): serS (Q9HNJ8; by sequence model)
- Haloquadratum walsbyi (strain DSM 16790 / HBSQ001): serS (Q18FL9; by sequence model)
- Halorhodospira halophila (strain DSM 244 / SL1) (Ectothiorhodospira halophila (strain DSM 244 / SL1)): serS (A1WWU7; by sequence model)
- Halorubrum lacusprofundi (strain ATCC 49239 / DSM 5036 / JCM 8891 / ACAM 34): serS (B9LQZ7; by sequence model)
- Halothermothrix orenii (strain H 168 / OCM 544 / DSM 9562): serS (B8CZZ9; by sequence model)
- Hamiltonella defensa subsp. Acyrthosiphon pisum (strain 5AT): serS (C4K5T8; by sequence model)
- Helianthus annuus (Common sunflower): (O81983)
- Helicobacter acinonychis (strain Sheeba): serS (Q17V90; by sequence model)
- Helicobacter hepaticus (strain ATCC 51449 / 3B1): serS (Q7VG34; by sequence model)
- Helicobacter pylori (strain ATCC 700392 / 26695) (Campylobacter pylori): serS (P56458; by sequence model)
- Helicobacter pylori (strain DSM 105292 / G27): serS (B5Z999; by sequence model)
- Helicobacter pylori (strain HPAG1): serS (Q1CRC2; by sequence model)
- Helicobacter pylori (strain J99 / ATCC 700824) (Campylobacter pylori J99): serS (Q9ZJD9; by sequence model)
- Helicobacter pylori (strain P12): serS (B6JNX8; by sequence model)
- Helicobacter pylori (strain Shi470): serS (B2UVM6; by sequence model)
- Heliobacterium modesticaldum (strain ATCC 51547 / Ice1): serS (B0TAQ9; by sequence model)
- Herminiimonas arsenicoxydans: serS (A4G3W7; by sequence model)
- Herpetosiphon aurantiacus (strain ATCC 23779 / DSM 785 / 114-95): serS (A9AY92; by sequence model)
- Histophilus somni (strain 129Pt) (Haemophilus somnus): serS (Q0I471; by sequence model)
- Histophilus somni (strain 2336) (Haemophilus somnus): serS (B0UUT7; by sequence model)
- Hydrogenobaculum sp. (strain Y04AAS1): serS (B4U7F1; by sequence model)
- Hydrogenovibrio crunogenus (strain DSM 25203 / XCL-2) (Thiomicrospira crunogena): serS (Q31HK9; by sequence model)
- Hyperthermus butylicus (strain DSM 5456 / JCM 9403 / PLM1-5): serS (A2BM70; by sequence model)
- Hyphomonas neptunium (strain ATCC 15444): serS (Q0C0W2; by sequence model)
- Idiomarina loihiensis (strain ATCC BAA-735 / DSM 15497 / L2-TR): serS (Q5R0B0; by sequence model)
- Ignicoccus hospitalis (strain KIN4/I / DSM 18386 / JCM 14125): serS (A8AB67; by sequence model)
- Jannaschia sp. (strain CCS1): serS (Q28TH5; by sequence model)
- Janthinobacterium sp. (strain Marseille) (Minibacterium massiliensis): serS (A6SX50; by sequence model)
- Klebsiella pneumoniae subsp. pneumoniae (strain ATCC 700721 / MGH 78578): serS (A6T6Z0; by sequence model)
- Klebsiella variicola (strain 342) (Klebsiella pneumoniae): serS (B5XY99; by sequence model)
- Kocuria rhizophila (strain ATCC 9341 / DSM 348 / NBRC 103217 / DC2201): serS (B2GGG9; by sequence model)
- Korarchaeum cryptofilum (strain OPF8): serS (B1L5G0; by sequence model)
- Kosmotoga olearia (strain ATCC BAA-1733 / DSM 21960 / TBF 19.5.1): serS (C5CGC3; by sequence model)
- Lacticaseibacillus casei (strain BL23) (Lactobacillus casei): serS (B3W8V7; by sequence model)
- Lacticaseibacillus paracasei (strain ATCC 334 / BCRC 17002 / CCUG 31169 / CIP 107868 / KCTC 3260 / NRRL B-441) (Lactobacillus paracasei): serS (Q037M7; by sequence model)
- Lactiplantibacillus plantarum (strain ATCC BAA-793 / NCIMB 8826 / WCFS1) (Lactobacillus plantarum): serS2 (Q88XZ7; by sequence model); serS1 (Q88Z60; by sequence model)
- Lactobacillus acidophilus (strain ATCC 700396 / NCK56 / N2 / NCFM): serS (Q5FIN5; by sequence model)
- Lactobacillus delbrueckii subsp. bulgaricus (strain ATCC 11842 / DSM 20081 / BCRC 10696 / JCM 1002 / NBRC 13953 / NCIMB 11778 / NCTC 12712 / WDCM 00102 / Lb 14): serS (Q1G8N2; by sequence model)
- Lactobacillus delbrueckii subsp. bulgaricus (strain ATCC BAA-365 / Lb-18): serS (Q048F6; by sequence model)
- Lactobacillus gasseri (strain ATCC 33323 / DSM 20243 / BCRC 14619 / CIP 102991 / JCM 1131 / KCTC 3163 / NCIMB 11718 / NCTC 13722 / AM63): serS (Q041F5; by sequence model)
- Lactobacillus helveticus (strain DPC 4571): serS (A8YWU9; by sequence model)
- Lactobacillus johnsonii (strain CNCM I-12250 / La1 / NCC 533): serS (Q74HZ5; by sequence model)
- Lactococcus lactis subsp. cremoris (strain MG1363): serS (A2RJ76; by sequence model)
- Lactococcus lactis subsp. cremoris (strain SK11): serS (Q02XG6; by sequence model)
- Lactococcus lactis subsp. lactis (strain IL1403) (Streptococcus lactis): serS (Q9CEX2; by sequence model)
- Laribacter hongkongensis (strain HLHK9): serS (C1DBY7; by sequence model)
- Latilactobacillus sakei subsp. sakei (strain 23K) (Lactobacillus sakei subsp. sakei): serS (Q38UM4; by sequence model)
- Legionella pneumophila (strain Corby): serS (A5IH84; by sequence model)
- Legionella pneumophila (strain Lens): serS (Q5WZ31; by sequence model)
- Legionella pneumophila (strain Paris): serS (Q5X7N0; by sequence model)
- Legionella pneumophila subsp. pneumophila (strain Philadelphia 1 / ATCC 33152 / DSM 7513): serS (Q5ZY59; by sequence model)
- Leifsonia xyli subsp. xyli (strain CTCB07): serS (Q6AH61; by sequence model)
- Leptospira biflexa serovar Patoc (strain Patoc 1 / ATCC 23582 / Paris): serS (B0SRZ1; by sequence model)
- Leptospira biflexa serovar Patoc (strain Patoc 1 / Ames): serS (B0S8Z4; by sequence model)
- Leptospira borgpetersenii serovar Hardjo-bovis (strain JB197): serS (Q04WE1; by sequence model)
- Leptospira borgpetersenii serovar Hardjo-bovis (strain L550): serS (Q04XA4; by sequence model)
- Leptospira interrogans serogroup Icterohaemorrhagiae serovar Lai (strain 56601): serS (Q8EY78; by sequence model)
- Leptospira interrogans serogroup Icterohaemorrhagiae serovar copenhageni (strain Fiocruz L1-130): serS (Q72LS1; by sequence model)
- Leptothrix cholodnii (strain ATCC 51168 / LMG 8142 / SP-6) (Leptothrix discophora (strain SP-6)): serS (B1Y0I6; by sequence model)
- Leuconostoc citreum (strain KM20): serS (B1MW28; by sequence model)
- Leuconostoc mesenteroides subsp. mesenteroides (strain ATCC 8293 / DSM 20343 / BCRC 11652 / CCM 1803 / JCM 6124 / NCDO 523 / NBRC 100496 / NCIMB 8023 / NCTC 12954 / NRRL B-1118 / 37Y): serS (Q03ZQ9; by sequence model)
- Levilactobacillus brevis (strain ATCC 367 / BCRC 12310 / CIP 105137 / JCM 1170 / LMG 11437 / NCIMB 947 / NCTC 947) (Lactobacillus brevis): serS (Q03PU5; by sequence model)
- Ligilactobacillus salivarius (strain UCC118) (Lactobacillus salivarius): serS (Q1WVB3; by sequence model)
- Limosilactobacillus fermentum (strain NBRC 3956 / LMG 18251) (Lactobacillus fermentum): serS (B2GF13; by sequence model)
- Limosilactobacillus reuteri (strain DSM 20016) (Lactobacillus reuteri): serS (A5VHP5; by sequence model)
- Limosilactobacillus reuteri subsp. reuteri (strain JCM 1112) (Lactobacillus reuteri): serS (B2G575; by sequence model)
- Listeria innocua serovar 6a (strain ATCC BAA-680 / CLIP 11262): serS (Q926Z9; by sequence model)
- Listeria monocytogenes serotype 4a (strain HCC23): serS (B8DD73; by sequence model)
- Listeria monocytogenes serotype 4b (strain CLIP80459): serS (C1L082; by sequence model)
- Listeria monocytogenes serotype 4b (strain F2365): serS (Q71W17; by sequence model)
- Listeria monocytogenes serovar 1/2a (strain ATCC BAA-679 / EGD-e): serS (Q8Y3T4; by sequence model)
- Listeria welshimeri serovar 6b (strain ATCC 35897 / DSM 20650 / CCUG 15529 / CIP 8149 / NCTC 11857 / SLCC 5334 / V8): serS (A0AM81; by sequence model)
- Lysinibacillus sphaericus (strain C3-41): serS (B1HS47; by sequence model)
- Macaca fascicularis (Crab-eating macaque) (Cynomolgus monkey): SARS1 (Q4R4U9; by similarity)
- Macrococcoides caseolyticum (strain JCSC5402) (Macrococcus caseolyticus): serS (B9E909; by sequence model)
- Magnetococcus marinus (strain ATCC BAA-1437 / JCM 17883 / MC-1): serS (A0L6J8; by sequence model)
- Malacoplasma penetrans (strain HF-2) (Mycoplasma penetrans): serS (Q8EW01; by sequence model)
- Mannheimia succiniciproducens (strain KCTC 0769BP / MBEL55E): serS (Q65SK3; by sequence model)
- Maricaulis maris (strain MCS10) (Caulobacter maris): serS (Q0AND9; by sequence model)
- Maridesulfovibrio salexigens (strain ATCC 14822 / DSM 2638 / NCIMB 8403 / VKM B-1763) (Desulfovibrio salexigens): serS (C6BS43; by sequence model)
- Marinobacter nauticus (strain ATCC 700491 / DSM 11845 / VT8) (Marinobacter aquaeolei): serS (A1U0W2; by sequence model)
- Marinomonas sp. (strain MWYL1): serS (A6W0C9; by sequence model)
- Mesoplasma florum (strain ATCC 33453 / NBRC 100688 / NCTC 11704 / L1) (Acholeplasma florum): serS (Q6F2A0; by sequence model)
- Mesorhizobium japonicum (strain LMG 29417 / CECT 9101 / MAFF 303099) (Mesorhizobium loti (strain MAFF 303099)): serS (Q98LC8; by sequence model)
- Metallosphaera sedula (strain ATCC 51363 / DSM 5348 / JCM 9185 / NBRC 15509 / TH2): serS (A4YI40; by sequence model)
- Metamycoplasma arthritidis (strain 158L3-1) (Mycoplasma arthritidis): serS (B3PNG9; by sequence model)
- Methanocaldococcus jannaschii (strain ATCC 43067 / DSM 2661 / JAL-1 / JCM 10045 / NBRC 100440) (Methanococcus jannaschii): serS (Q58477)
- Methanocella arvoryzae (strain DSM 22066 / NBRC 105507 / MRE50): serS (Q0W8S5; by sequence model)
- Methanococcoides burtonii (strain DSM 6242 / NBRC 107633 / OCM 468 / ACE-M): serS (Q12TN5; by sequence model)
- Methanococcus aeolicus (strain ATCC BAA-1280 / DSM 17508 / OCM 812 / Nankai-3): serS (A6UX37)
- Methanococcus maripaludis (strain C5 / ATCC BAA-1333): serS (A4FXR4; by sequence model)
- Methanococcus maripaludis (strain C6 / ATCC BAA-1332): serS (A9AB64; by sequence model)
- Methanococcus maripaludis (strain C7 / ATCC BAA-1331): serS (A6VFH1; by sequence model)
- Methanococcus maripaludis (strain DSM 14266 / JCM 13030 / NBRC 101832 / S2 / LL): serS (O30520)
- Methanococcus vannielii (strain ATCC 35089 / DSM 1224 / JCM 13029 / OCM 148 / SB): serS (A6UN84; by sequence model)
- Methanocorpusculum labreanum (strain ATCC 43576 / DSM 4855 / Z): serS (A2SRC6; by sequence model)
- Methanoculleus marisnigri (strain ATCC 35101 / DSM 1498 / JR1): serS (A3CTP4; by sequence model)
- Methanopyrus kandleri (strain AV19 / DSM 6324 / JCM 9639 / NBRC 100938): serS (Q8TVD2; by sequence model)
- Methanoregula boonei (strain DSM 21154 / JCM 14090 / 6A8): serS (A7I890; by sequence model)
- Methanosarcina acetivorans (strain ATCC 35395 / DSM 2834 / JCM 12185 / C2A): serS (Q8TIU3; by sequence model)
- Methanosarcina barkeri (strain Fusaro / DSM 804): serS2 (Q46AN5); serS1 (Q46F20)
- Methanosarcina mazei (strain ATCC BAA-159 / DSM 3647 / Goe1 / Go1 / JCM 11833 / OCM 88) (Methanosarcina frisia): serS (Q8PYJ6; by sequence model)
- Methanosphaera stadtmanae (strain ATCC 43021 / DSM 3091 / JCM 11832 / MCB-3): serS (Q2NEU9; by sequence model)
- Methanospirillum hungatei JF-1 (strain ATCC 27890 / DSM 864 / NBRC 100397 / JF-1): serS (Q2FS27; by sequence model)
- Methanothermobacter thermautotrophicus (strain ATCC 29096 / DSM 1053 / JCM 10044 / NBRC 100330 / Delta H) (Methanobacterium thermoautotrophicum): serS (O27194)
- Methanothrix thermoacetophila (strain DSM 6194 / JCM 14653 / NBRC 101360 / PT) (Methanosaeta thermophila): serS (A0B5E9; by sequence model)
- Methylacidiphilum infernorum (isolate V4) (Methylokorus infernorum (strain V4)): serS (B3DX68; by sequence model)
- Methylibium petroleiphilum (strain ATCC BAA-1232 / LMG 22953 / PM1): serS (A2SJA7; by sequence model)
- Methylobacillus flagellatus (strain ATCC 51484 / DSM 6875 / VKM B-1610 / KT): serS (Q1H290; by sequence model)
- Methylobacterium nodulans (strain LMG 21967 / CNCM I-2342 / ORS 2060): serS (B8IN20; by sequence model)
- Methylobacterium sp. (strain 4-46): serS (B0UD12; by sequence model)
- Methylocella silvestris (strain DSM 15510 / CIP 108128 / LMG 27833 / NCIMB 13906 / BL2): serS (B8ELG9; by sequence model)
- Methylococcus capsulatus (strain ATCC 33009 / NCIMB 11132 / Bath): serS (Q606P5; by sequence model)
- Methylorubrum extorquens (strain CM4 / NCIMB 13688) (Methylobacterium extorquens): serS (B7KPY5; by sequence model)
- Methylorubrum extorquens (strain PA1) (Methylobacterium extorquens): serS (A9VY49; by sequence model)
- Methylorubrum populi (strain ATCC BAA-705 / NCIMB 13946 / BJ001) (Methylobacterium populi): serS (B1ZJ12; by sequence model)
- Micrococcus luteus (strain ATCC 4698 / DSM 20030 / JCM 1464 / CCM 169 / CCUG 5858 / IAM 1056 / NBRC 3333 / NCIMB 9278 / NCTC 2665 / VKM Ac-2230) (Micrococcus lysodeikticus): serS (C5C878; by sequence model)
- Microcystis aeruginosa (strain NIES-843 / IAM M-2473): serS (B0JTT9; by sequence model)
- Moorella thermoacetica (strain ATCC 39073 / JCM 9320): serS (Q2RMH8; by sequence model)
- Mus musculus (Mouse): Sars1 (P26638; by similarity); Sars2 (Q9JJL8; by similarity)
- Mycobacterium avium (strain 104): serS (A0Q999; by sequence model)
- Mycobacterium bovis (strain ATCC BAA-935 / AF2122/97): serS (P67562; by sequence model)
- Mycobacterium bovis (strain BCG / Pasteur 1173P2): serS (A1KQG9; by sequence model)
- Mycobacterium bovis (strain BCG / Tokyo 172 / ATCC 35737 / TMC 1019): serS (C1AIU0; by sequence model)
- Mycobacterium leprae (strain Br4923): serS (B8ZTU5; by sequence model)
- Mycobacterium leprae (strain TN): serS (Q9CDC1; by sequence model)
- Mycobacterium marinum (strain ATCC BAA-535 / M): serS (B2HMM1; by sequence model)
- Mycobacterium sp. (strain JLS): serS (A3Q7P6; by sequence model)
- Mycobacterium sp. (strain KMS): serS (A1UN98; by sequence model)
- Mycobacterium sp. (strain MCS): serS (Q1B1V1; by sequence model)
- Mycobacterium tuberculosis (strain ATCC 25177 / H37Ra): serS (A5U9G3; by sequence model)
- Mycobacterium tuberculosis (strain ATCC 25618 / H37Rv): serS (P9WFT7; by sequence model)
- Mycobacterium tuberculosis (strain CDC 1551 / Oshkosh): serS (P9WFT6; by sequence model)
- Mycobacterium ulcerans (strain Agy99): serS (A0PX13; by sequence model)
- Mycobacteroides abscessus (strain ATCC 19977 / DSM 44196 / CCUG 20993 / CIP 104536 / JCM 13569 / NCTC 13031 / TMC 1543 / L948) (Mycobacterium abscessus): serS (B1MEI9; by sequence model)
- Mycolicibacterium paratuberculosis (strain ATCC BAA-968 / K-10) (Mycobacterium paratuberculosis): serS (Q745I8; by sequence model)
- Mycolicibacterium smegmatis (strain ATCC 700084 / mc(2)155) (Mycobacterium smegmatis): serS (A0R638; by sequence model)
- Mycolicibacterium vanbaalenii (strain DSM 7251 / JCM 13017 / BCRC 16820 / KCTC 9966 / NRRL B-24157 / PYR-1) (Mycobacterium vanbaalenii): serS (A1TGX4; by sequence model)
- Mycoplasma capricolum subsp. capricolum (strain California kid / ATCC 27343 / NCTC 10154): serS (Q2SR32; by sequence model)
- Mycoplasma mobile (strain ATCC 43663 / 163K / NCTC 11711) (Mesomycoplasma mobile): serS (Q6KIJ8; by sequence model)
- Mycoplasma mycoides subsp. mycoides SC (strain CCUG 32753 / NCTC 10114 / PG1): serS (Q6MUG5; by sequence model)
- Mycoplasmoides gallisepticum (strain R(low / passage 15 / clone 2)) (Mycoplasma gallisepticum): serS (Q7NAD6; by sequence model)
- Mycoplasmoides genitalium (strain ATCC 33530 / DSM 19775 / NCTC 10195 / G37) (Mycoplasma genitalium): serS (P47251; by sequence model)
- Mycoplasmoides pneumoniae (strain ATCC 29342 / M129 / Subtype 1) (Mycoplasma pneumoniae): serS (P75107; by sequence model)
- Mycoplasmopsis agalactiae (strain NCTC 10123 / CIP 59.7 / PG2) (Mycoplasma agalactiae): serS (A5IXJ4; by sequence model)
- Mycoplasmopsis pulmonis (strain UAB CTIP) (Mycoplasma pulmonis): serS (Q98RH5; by sequence model)
- Myxococcus xanthus (strain DK1622): serS (Q1DAZ4; by sequence model)
- Natranaerobius thermophilus (strain ATCC BAA-1301 / DSM 18059 / JW/NM-WN-LF): serS (B2A2Z8; by sequence model)
- Nautilia profundicola (strain ATCC BAA-1463 / DSM 18972 / AmH): serS (B9L7B0; by sequence model)
- Neisseria gonorrhoeae (strain ATCC 700825 / FA 1090): serS (Q5F752; by sequence model)
- Neisseria gonorrhoeae (strain NCCP11945): serS (B4RN50; by sequence model)
- Neisseria meningitidis serogroup A / serotype 4A (strain DSM 15465 / Z2491): serS (Q9JT77; by sequence model)
- Neisseria meningitidis serogroup B (strain ATCC BAA-335 / MC58): serS (Q9JY95; by sequence model)
- Neisseria meningitidis serogroup C (strain 053442): serS (A9M1Q6; by sequence model)
- Neisseria meningitidis serogroup C / serotype 2a (strain ATCC 700532 / DSM 15464 / FAM18): serS (A1KV93; by sequence model)
- Nitratidesulfovibrio vulgaris (strain ATCC 29579 / DSM 644 / CCUG 34227 / NCIMB 8303 / VKM B-1760 / Hildenborough) (Desulfovibrio vulgaris): serS (Q72FH6; by sequence model)
- Nitratidesulfovibrio vulgaris (strain DP4) (Desulfovibrio vulgaris): serS (A1VH35; by sequence model)
- Nitratidesulfovibrio vulgaris (strain DSM 19637 / Miyazaki F) (Desulfovibrio vulgaris): serS (B8DQP8; by sequence model)
- Nitratiruptor sp. (strain SB155-2): serS (A6Q4S8; by sequence model)
- Nitrobacter hamburgensis (strain DSM 10229 / NCIMB 13809 / X14): serS (Q1QME2; by sequence model)
- Nitrosococcus oceani (strain ATCC 19707 / BCRC 17464 / JCM 30415 / NCIMB 11848 / C-107): serS (Q3JCA2; by sequence model)
- Nitrosomonas europaea (strain ATCC 19718 / CIP 103999 / KCTC 2705 / NBRC 14298): serS (Q820S5; by sequence model)
- Nitrosomonas eutropha (strain DSM 101675 / C91 / Nm57): serS (Q0AJC4; by sequence model)
- Nitrosopumilus maritimus (strain SCM1): serS (A9A4V3; by sequence model)
- Nitrosospira multiformis (strain ATCC 25196 / NCIMB 11849 / C 71): serS (Q2YCN3; by sequence model)
- Nocardia farcinica (strain IFM 10152): serS (Q5Z3K9; by sequence model)
- Nocardioides sp. (strain ATCC BAA-499 / JS614): serS (A1SD34; by sequence model)
- Nostoc punctiforme (strain ATCC 29133 / PCC 73102): serS (B2J6K8; by sequence model)
- Nostoc sp. (strain PCC 7120 / SAG 25.82 / UTEX 2576): serS (Q8YQ59; by sequence model)
- Novosphingobium aromaticivorans (strain ATCC 700278 / DSM 12444 / CCUG 56034 / CIP 105152 / NBRC 16084 / F199): serS (Q2GA28; by sequence model)
- Oceanobacillus iheyensis (strain DSM 14371 / CIP 107618 / JCM 11309 / KCTC 3954 / HTE831): serS (Q8EU77; by sequence model)
- Oenococcus oeni (strain ATCC BAA-331 / PSU-1): serS (Q04GM3; by sequence model)
- Oleidesulfovibrio alaskensis (strain ATCC BAA-1058 / DSM 17464 / G20) (Desulfovibrio alaskensis): serS (Q316Z9; by sequence model)
- Onion yellows phytoplasma (strain OY-M): serS (Q6YRD2; by sequence model)
- Orientia tsutsugamushi (strain Boryong) (Rickettsia tsutsugamushi): serS (A5CDU5; by sequence model)
- Orientia tsutsugamushi (strain Ikeda) (Rickettsia tsutsugamushi): serS (B3CQX9; by sequence model)
- Oryctolagus cuniculus (Rabbit): SARS1 (P13642; by similarity)
- Paenarthrobacter aurescens (strain TC1): serS (A1R120; by sequence model)
- Paraburkholderia phymatum (strain DSM 17167 / CIP 108236 / LMG 21445 / STM815) (Burkholderia phymatum): serS (B2JEF5; by sequence model)
- Paraburkholderia phytofirmans (strain DSM 17436 / LMG 22146 / PsJN) (Burkholderia phytofirmans): serS (B2T1A6; by sequence model)
- Paraburkholderia xenovorans (strain LB400): serS (Q143D9; by sequence model)
- Paracidovorax citrulli (strain AAC00-1) (Acidovorax citrulli): serS (A1TTM6; by sequence model)
- Paracoccus denitrificans (strain Pd 1222): serS (A1B4S2; by sequence model)
- Paramagnetospirillum magneticum (strain ATCC 700264 / AMB-1) (Magnetospirillum magneticum): serS (Q2W4A0; by sequence model)
- Parasynechococcus marenigrum (strain WH8102): serS (Q7U518; by sequence model)
- Parvibaculum lavamentivorans (strain DS-1 / DSM 13023 / NCIMB 13966): serS (A7HXK4; by sequence model)
- Pasteurella multocida (strain Pm70): serS (P57836; by sequence model)
- Pectobacterium atrosepticum (strain SCRI 1043 / ATCC BAA-672) (Erwinia carotovora subsp. atroseptica): serS (Q6D3V0; by sequence model)
- Pectobacterium carotovorum subsp. carotovorum (strain PC1): serS (C6DF54; by sequence model)
- Pediococcus pentosaceus (strain ATCC 25745 / CCUG 21536 / LMG 10740 / 183-1w): serS (Q03EA5; by sequence model)
- Pelagibacter ubique (strain HTCC1062): serS (Q4FM02; by sequence model)
- Pelobacter propionicus (strain DSM 2379 / NBRC 103807 / OttBd1): serS (A1ALM7; by sequence model)
- Pelodictyon phaeoclathratiforme (strain DSM 5477 / BU-1): serS (B4SF71; by sequence model)
- Pelotomaculum thermopropionicum (strain DSM 13744 / JCM 10971 / SI): serS (A5D6D5; by sequence model)
- Petrotoga mobilis (strain DSM 10674 / SJ95): serS (A9BEX3; by sequence model)
- Phenylobacterium zucineum (strain HLK1): serS (B4RDI1; by sequence model)
- Photobacterium profundum (strain SS9): serS (Q6LT00; by sequence model)
- Photorhabdus laumondii subsp. laumondii (strain DSM 15139 / CIP 105565 / TT01) (Photorhabdus luminescens subsp. laumondii): serS (Q7N6E7; by sequence model)
- Phytoplasma mali (strain AT): serS (B3R0F5; by sequence model)
- Picosynechococcus sp. (strain ATCC 27264 / PCC 7002 / PR-6) (Agmenellum quadruplicatum): serS (B1XJM0; by sequence model)
- Picrophilus torridus (strain ATCC 700027 / DSM 9790 / JCM 10055 / NBRC 100828 / KAW 2/3): serS (Q6KZN5; by sequence model)
- Plasmodium falciparum (isolate 3D7): PF3D7_1216000 (Q8I5P7; by similarity)
- Polaromonas naphthalenivorans (strain CJ2): serS (A1VSK4; by sequence model)
- Polynucleobacter asymbioticus (strain DSM 18221 / CIP 109841 / QLW-P1DMWA-1) (Polynucleobacter necessarius subsp. asymbioticus): serS (A4SWP6; by sequence model)
- Polynucleobacter necessarius subsp. necessarius (strain STIR1): serS (B1XVE1; by sequence model)
- Pongo abelii (Sumatran orangutan) (Pongo pygmaeus abelii): SARS1 (Q5R9K9; by similarity)
- Prochlorococcus marinus (strain AS9601): serS (A2BSA4; by sequence model)
- Prochlorococcus marinus (strain MIT 9215): serS (A8G5Y6; by sequence model)
- Prochlorococcus marinus (strain MIT 9301): serS (A3PE37; by sequence model)
- Prochlorococcus marinus (strain MIT 9303): serS (A2C798; by sequence model)
- Prochlorococcus marinus (strain MIT 9313): serS (Q7V608; by sequence model)
- Prochlorococcus marinus (strain MIT 9515): serS (A2BXQ6; by sequence model)
- Prochlorococcus marinus (strain NATL1A): serS (A2C409; by sequence model)
- Prochlorococcus marinus (strain NATL2A): serS (Q46JN0; by sequence model)

Enzyme classification: EC 6.1.1.11, serine--tRNA ligase
Gene Ontology function: GO:0004828 serine-tRNA ligase activity
Cross-references: EcoCyc SERINE--TRNA-LIGASE-RXN; MetaCyc SERINE--TRNA-LIGASE-RXN; KEGG R03662
Rhea entry RHEA:12292. (part 2 of 3)
